# KHG/KDPG aldolase (eda, b1850, UniProt P0A955); also called 4-hydroxy-2-oxoglutarate aldolase, 2-keto-4-hydroxyglutarate aldolase, KHG-aldolase, 2-dehydro-3-deoxy-phosphogluconate aldolase, 2-keto-3-deoxy-6-phosphogluconate aldolase, KDPG-aldolase, Phospho-2-dehydro-3-deoxygluconate aldolase, Phospho-2-keto-3-deoxygluconate aldolase

Organism: Escherichia coli K-12 MG1655
EC: 4.1.3.42, 4.1.2.14, 4.1.1.112
Location: Cytoplasm
General function: Involved in catalytic activity
Specific function: 4-hydroxy-2-oxoglutarate = pyruvate + glyoxylate

## Metabolites
2-Keto-3-deoxy-6-phosphogluconic acid; 4-Hydroxy-2-oxoglutaric acid; Carbon dioxide; D-4-Hydroxy-2-oxoglutarate; D-Glyceraldehyde 3-phosphate; Glyoxylic acid; Hydrogen ion; Oxalacetic acid; Pyruvic acid

## Gene Ontology
Function: catalytic activity
Process: metabolic process

## References
PMID 11274385, PMID 9278503, PMID 8344525, PMID 1624451, PMID 16738553, PMID 9097040, PMID 1339418, PMID 3136164, PMID 1978721, PMID 11342129